# Targets of REG1

Organism: Saccharomyces cerevisiae S288C
Source: Saccharomyces Genome Database

Activated targets (1):
- MIG1 (YGL035C), transcription factor MIG1: Western blot

Regulator gene: YDR028C, protein phosphatase regulator REG1
